Characterised fungal biosynthetic genes: beticolin 1 (FunBGCs)

Organism: Cercospora sp. JNU001

Genes, in cluster order
- BTG8 (WAU16868.1): metallo-beta-lactamase-like thioesterase BTG8

References: PMID 35862137